EC 2.4.2.1, purine-nucleoside phosphorylase (SABIO-RK enzyme)
Other names: purine-nucleoside:phosphate ribosyltransferase; inosine phosphorylase; PNPase; PUNPI; PUNPII; inosine-guanosine phosphorylase; nucleotide phosphatase; purine deoxynucleoside phosphorylase; purine deoxyribonucleoside phosphorylase; purine nucleoside phosphorylase; purine ribonucleoside phosphorylase
Class: Transferases > Glycosyltransferases > Pentosyltransferases

Reactions measured:
- Phosphate + Inosine <-> Hypoxanthine + alpha-D-Ribose 1-phosphate
- Phosphate + Xanthosine <-> alpha-D-Ribose 1-phosphate + Xanthine
- Phosphate + Adenosine <-> Adenine + alpha-D-Ribose 1-phosphate
- Phosphate + Guanosine <-> Guanine + alpha-D-Ribose 1-phosphate
- Phosphate + Deoxyadenosine <-> Adenine + 2-Deoxy-D-ribose 1-phosphate
- Phosphate + Deoxyinosine <-> Hypoxanthine + 2-Deoxy-D-ribose 1-phosphate
- Phosphate + Deoxyguanosine <-> Guanine + 2-Deoxy-D-ribose 1-phosphate
- Phosphate + Inosine <-> Hypoxanthine + D-Ribose 1-phosphate
- Phosphate + N-Ribosylnicotinamide <-> alpha-D-Ribose 1-phosphate + Nicotinamide
- Phosphate + Nicotinate D-ribonucleoside <-> alpha-D-Ribose 1-phosphate + Nicotinate
- Phosphate + Purine nucleoside <-> alpha-D-Ribose 1-phosphate + Purine
- Phosphate + 6-Mercaptoguanosine <-> alpha-D-Ribose 1-phosphate + 6-Mercaptoguanine
- Inosine + Arsenate <-> Hypoxanthine + alpha-D-Ribose 1-arsenate
- Phosphate + Adenosine <-> Adenine + D-Ribose 1-phosphate
- Deoxyinosine + Arsenate <-> Hypoxanthine + 2-Deoxy-D-ribose 1-arsenate
- Deoxyadenosine + Arsenate <-> Adenine + 2-Deoxy-D-ribose 1-arsenate
- Deoxyguanosine + Arsenate <-> Guanine + 2-Deoxy-D-ribose 1-arsenate
- Adenine + Inosine <-> Hypoxanthine + Adenosine